EC 3.5.1.52: peptide-N4-(N-acetyl-beta-glucosaminyl)asparagine amidase (BRENDA) (part 3 of 4)
Reaction: Hydrolysis of an N4-(acetyl-beta-D-glucosaminyl)asparagine residue in which the glucosamine residue may be further glycosylated, to yield a (substituted) N-acetyl-beta-D-glucosaminylamine and a peptide containing an aspartate residue

Protein in Arabidopsis thaliana: ecotype Columbia 0 [Diepold 2007]; studied in [Suzuki 2007b, Masahara-Negishi 2012]; MOP10.2 (Q9FFG6), At3g14920 (Q9LKB2) [Uemura 2018]; PNG1 (Q9FGY9) [Suzuki 2015]
Natural substrates and products in Arabidopsis thaliana: the AtPNG1 gene encodes a bona fide peptide:N-glycanase that contributes to ERAD related protein quality control in plants [Diepold 2007]
Substrates and products in Arabidopsis thaliana: fetuin-derived asialoglycopeptide I + H2O -> ? (([14C]-CH3)2Leu-Asn(GlcNAc5-Man3Gal3)-Asp-Ser-Arg) [Diepold 2007]; PNG1 can function not only as peptide:N-glycanase but also as transglutaminase [Masahara-Negishi 2012]; RTADELTA protein + H2O -> deglycosylated RTADELTA protein + ? (RTADELTA is a non-toxic mutant of ricin A-chain) [Masahara-Negishi 2012]; RTADELTA-transmembrane-Leu2 protein + H2O -> deglycosylated RTADELTA-transmembrane-Leu2 protein + ? [Masahara-Negishi 2012]; development of an assay system for acidic peptide:N-glycanase (aPNGase) activity in crude plant extract using fluorescence-labeled N-glycopeptides as a substrates, overview. The enzyme produces free N-glycans [Uemura 2018]
Metals and ions in Arabidopsis thaliana: Zn2+ (dependent on) [Suzuki 2015]
Inhibitors (-) in Arabidopsis thaliana: Z-VAD-fmk [Suzuki 2015]
Function in Arabidopsis thaliana: physiological function (the enzyme is a deglycosylating enzyme involved in the endoplasmic reticulum-associated degradation process) [Masahara-Negishi 2012]; evolution (PNGases are classified into two types based on their optimum pH: neutral or cytosolic PNGase (cPNGase) and acidic PNGase (aPNGase). cPNGase is found ubiquitously in eukaryotic cells, while aPNGase is found mainly in plants) [Uemura 2018]; metabolism (acidic peptide:N-glycanase (aPNGase) plays a pivotal role in plant glycoprotein turnover) [Uemura 2018]; physiological function (the enzyme hydrolyzes the beta-aspartyl-glycosylamine bond of N-linked glycopeptides, and is involved in the degradation of misfolded or function-lost glycoproteins. cPNGase is believed to be involved in the protein quality control system, while aPNGase is involved in the release of N-glycan units from various glycopeptides produced in the degradation process of function-lost or aged glycoproteins) [Uemura 2018]; malfunction (phenotypes/pathological conditions caused by mutations in gene orthologues of cytoplasmic PNGase are not detected) [Suzuki 2015]
Localisation in Arabidopsis thaliana: cytoplasm [Suzuki 2007b, Masahara-Negishi 2012, Suzuki 2015]
Source tissue in Arabidopsis thaliana: the AtPNG1 gene is uniformly and constitutively expressed at low levels throughout all developmental stages of the plant [Diepold 2007]; rosette leaf [Uemura 2018]
Variants in Arabidopsis thaliana: C251A (the mutant exhibits a defect in degrading RTADELTA-transmembrane-Leu2 protein. Expression of the catalytic mutant results in significant stabilization of RTADELTA protein by binding to N-glycans on the substrate) [Masahara-Negishi 2012]; generation of a At3g14920 gene knockout mutant, complete deletion of aPNGase activity in F1 self plants, screened for At3g14920/At5g05480 double-knockout, from Arabidopsis Columbia T-DNA insertion mutant lines SALK_011366 (At3g14920) and SALK_018420 (At5g05480) [Uemura 2018]; generation of a At5g05480 gene knockout mutant, complete deletion of aPNGase activity in F1 self plants, screened for At3g14920/At5g05480 double-knockout, from Arabidopsis Columbia T-DNA insertion mutant lines SALK_011366 (At3g14920) and SALK_018420 (At5g05480) [Uemura 2018]
Cloning in Arabidopsis thaliana: importantly, heterologous expression of AtPNG1 restores N-glycanase activity in a PNGase-deficient Saccharomyces cerevisiae mutant [Diepold 2007]; expressed in Saccharomyces cerevisiae [Masahara-Negishi 2012]; gene PNG1, sequence comparisons and phylogenetic analysis [Suzuki 2015]
Names used in Arabidopsis thaliana: AtPNG1 [Diepold 2007]; PNGase [Diepold 2007, Masahara-Negishi 2012, Suzuki 2015]; peptide:N-glycanase [Suzuki 2007b, Masahara-Negishi 2012, Uemura 2018, Suzuki 2015]; PGNase [Suzuki 2007b]; PNG1 [Masahara-Negishi 2012, Suzuki 2015]; aPNGase [Uemura 2018]; At3g14920 [Uemura 2018]; At5g05480 [Uemura 2018]; PNGase-A [Uemura 2018]; Ngly1 [Suzuki 2015]

Protein in Dictyostelium discoideum: DDB_G0268168 (Q55FC8) (gene Ddpngase) [Gosain 2012]; DDB_G0268168 (Q55FC8) [Suzuki 2015]
Natural substrates and products in Dictyostelium discoideum: the enzyme catalyzes a deglycosylation reaction and cleaves at beta-aspartyl glucosylamine bond and removes complete glycan moiety from the glycoprotein substrate. Its reaction is different from transglutaminase catalyzed transamidating or amide bond formation reaction. The Dictyostelium discoideum PNGase is a functional peptide:N-glycanase enzyme possessing deglycosylation activity, but does not possess any significant transamidation activity [Gosain 2012]
Metals and ions in Dictyostelium discoideum: Zn2+ (enzyme-bound via the CXXC motif) [Gosain 2012]; Zn2+ (dependent on) [Suzuki 2015]
Inhibitors (-) in Dictyostelium discoideum: Z-VAD-fmk [Suzuki 2015]
Function in Dictyostelium discoideum: evolution (the enzyme from Dictyostelium discoideum is a member of transglutaminase (TG) -like superfamily and shows presence of a common transglutaminase core domain and sequence homology with the known PNGases, the tertiary structure matches with the mouse PNGase. DdPNGase possess the catalytic triad residues Cys210, His237 and Asp252, corresponding to the conserved core residues of other PNGases. DdPNGase also possess the corresponding Trp239 and Trp248, Arg229 and Glu241 conserved residues which possibly are essential for catalysis) [Gosain 2012]; malfunction (an enzyme knockout results in small sized aggregates, all of which do not form fruiting bodies. Knockout mutants show defect in aggregation, penotypes, overview) [Gosain 2012]; metabolism (the enzyme is proposed to participate in the proteasome dependent glycoprotein degradation pathway) [Gosain 2012]; DdPNGase possess the catalytic triad residues Cys210, His237 and Asp252. DdPNGase also possess the corresponding Trp239 and Trp248, Arg229 and Glu241 conserved residues which possibly are essential for catalysis, structure homology modeling, overview [Gosain 2012]; physiological function (the enzyme is an essential protein, important in aggregation during multicellular development of the organism) [Gosain 2012]; malfunction (phenotypes/pathological conditions caused by mutations in gene orthologues of cytoplasmic PNGase are slow growth and development, as well as defect in cell aggregation during multicellular development) [Suzuki 2015]
Localisation in Dictyostelium discoideum: cytosol (the recombinant fluorescent-tagged enzyme is also present to a lower extent in the cytosol) [Gosain 2012]; localized in close proximity to the proteasomal machinery [Gosain 2012]; nucleus (the recombinant fluorescent-tagged enzyme colocalizes in the nucleus along with DAPI blue stained DNA) [Gosain 2012]; cytoplasm [Suzuki 2015]
Source tissue in Dictyostelium discoideum: expression levels and patterns of Ddpngase are developmentally regulated. Higher level of enzyme expression during the aggregate stage. The expression gets restricted to the prestalk region during later developmental stages [Gosain 2012]
Variants in Dictyostelium discoideum: generation of a Ddpngase gene disruption construct, a png-/Ax2 knockout strain, knockout mutants show defect in aggregation [Gosain 2012]
Subunits in Dictyostelium discoideum: domain organization and tertiary structure modeling, overview [Gosain 2012]
Cloning in Dictyostelium discoideum: gene Ddpngase, single copy gene, DNA and amino acid sequence determination and analysis, phylogenetic analysis, recombinant expression under control of the constitutive promoter actin 15 and fused to enhanced yellow fluorescent protein (EYFP), in the mutant axenic strain Ax2 [Gosain 2012]; gene DDB0189828, sequence comparisons and phylogenetic analysis [Suzuki 2015]
Names used in Dictyostelium discoideum: peptide: N-glycanase [Gosain 2012]; PNGase [Gosain 2012, Suzuki 2015]; DDB0189828 [Suzuki 2015]; Ngly1 [Suzuki 2015]; peptide:N-glycanase [Suzuki 2015]; TGc domain-containing protein (UniProt) [Suzuki 2015]

Protein in Oryzias latipes: medaka fish [Suzuki 1994a, Suzuki 1994b, Seko 1999, Suzuki 2015]
Natural substrates and products in Oryzias latipes: Oryzias latipes glycophosphoprotein MU-1 + H2O -> ? (acid PNGase M from blastoderm stage 11, yolk-absorptive stage) [Seko 1999]; Oryzias latipes glycophosphoprotein MU-2 + H2O -> ? (acid PNGase M from blastoderm stage 11, yolk-absorptive stage) [Seko 1999]
Substrates and products in Oryzias latipes: bence-jones wh lambda glycopeptide + H2O -> ? (acid PNGase M from blastoderm stage 11) [Seko 1999]; fetuin glycopeptide II + H2O -> ? (acid PNGase M from blastoderm stage 11) [Seko 1999]; L-hyosophorin + H2O -> ? (neutral and acid PNGase M) [Seko 1999]; ovalbumin glycopeptide + H2O -> aspartic acid + NH3 + N-acetylglucosamine (Glu-Glu-Lys-Tyr-Asn(oligosaccharide)-Leu-Thr-Ser-Val) [Seko 1999]
Metals and ions in Oryzias latipes: Zn2+ (dependent on) [Suzuki 2015]
Inhibitors (-) in Oryzias latipes: Monoiodoacetic acid (5 mM causes 82% inhibition of the neutral PNGase M) [Suzuki 1994a]; CuSO4 (nearly complete inhibition of the acid PNGase M by 5 mM, 10-20% remaining activity at neutral PNGase M by 5 mM) [Seko 1999]; FeCl3 (nearly complete inhibition of the acid PNGase M by 5 mM, 10-20% remaining activity at neutral PNGase M by 5 mM) [Seko 1999]; L-hyosphorin derived nonapeptide (1 mM causes 92% inbition of acid PNGase M) [Seko 1999]; no effect: 1 mM peptide free N-linked glycan, 1 mM de-N-glycosylated peptide, 5 mM phenylmethylsulfonyl fluoride at neutral PNGase M; no effect: 5 mM monoiodoacetic acid, 0.5 mM p-chloromercurobenzoic acid, 5 mM ZnCl2 at acid PNGase M [Seko 1999]; p-chloromercuribenzoic acid (0.5 mM causes 89% inhibition of neutral PNGase M) [Seko 1999]; ZnCl2 (10-20% remaining activity at neutral PNGase M by 5 mM) [Seko 1999]; Z-VAD-fmk [Suzuki 2015]
Localisation in Oryzias latipes: cytoplasm [Suzuki 2015]
Source tissue in Oryzias latipes: blastoderm [Seko 1999]; embryo [Seko 1999]; ovary [Seko 1999]
Molecular weight in Oryzias latipes: 150000 Da (estimation for acid PNGase M by gel filtration) [Seko 1999]
pH range in Oryzias latipes: 3.5-4 (acid PNGase M, whole embryo, stage 18-28) [Seko 1999]; 7.5-8.5 (neutral PNGase M, middle blastula blastoderm, stage 7-13) [Seko 1999]
Names used in Oryzias latipes: Ngly1 [Suzuki 2015]; peptide:N-glycanase [Suzuki 2015]; PNGase [Suzuki 2015]

Protein in Schizosaccharomyces pombe: studied in [Xin 2008, Wang 2009]; png1 (O74739) [Suzuki 2015]
Natural substrates and products in Schizosaccharomyces pombe: SpPNGase deglycosylates the misfolded glycoproteins [Xin 2008]
Substrates and products in Schizosaccharomyces pombe: denatured RNase B + H2O -> ? (SpPNGase cleaves N-glycan from denatured RNase B) [Xin 2008]; peptide:N-glycanase catalyzes the detachment of N-linked glycan chains from glycopeptides or glycoproteins by hydrolyzing the beta-aspartylglucosaminyl bond. PNGase can not deglycosylate correctly folded native glycoproteins, but catalyzes the deglycosylation of misfolded glycoproteins. The complex formed between peptide:N-glycanase and Rad23p exhibits enhanced deglycosylation activity [Wang 2009]; RNase B + H2O -> ? [Wang 2009]
Metals and ions in Schizosaccharomyces pombe: Zn2+ (zinc metalloenzyme) [Xin 2008]; Zn2+ (dependent on) [Suzuki 2015]
Inhibitors (-) in Schizosaccharomyces pombe: EDTA (not restored by readdition of metal ions) [Xin 2008]; Z-VAD-fmk [Suzuki 2015]
Function in Schizosaccharomyces pombe: physiological function (the complex formed between peptide:N-glycanase and Rad23p exhibits enhanced deglycosylation activity, which suggests an important role for this enzyme in the misfolded glycoprotein degradation pathway in vivo) [Wang 2009]
Localisation in Schizosaccharomyces pombe: cytoplasm [Suzuki 2015]
Variants in Schizosaccharomyces pombe: deletion of the N-terminal H1 helix (Png1p-DH1) enhances the deglycosylation activity of peptide:N-glycanase towards denatured glycoproteins [Wang 2009]
pH optimum in Schizosaccharomyces pombe: 7 [Xin 2008]
pH range in Schizosaccharomyces pombe: 6-9 (pH 6: about 70% of maximal activity, pH 9.0: about 60% of maximal activity) [Xin 2008]
Temperature optimum in Schizosaccharomyces pombe: 30 °C [Xin 2008]
Temperature range in Schizosaccharomyces pombe: 20-40 °C (20°C: about 80% of maximal activity, 40°C: about 75% of maximal activity) [Xin 2008]
Cloning in Schizosaccharomyces pombe: expression in Escherichia coli [Xin 2008]; gene PNG1, sequence comparisons and phylogenetic analysis [Suzuki 2015]
Names used in Schizosaccharomyces pombe: peptide: N-glycanase [Xin 2008]; SpPNGase [Xin 2008]; peptide:N-glycanase [Wang 2009, Suzuki 2015]; Png1p [Wang 2009]; PNGase [Wang 2009, Suzuki 2015]; Ngly1 [Suzuki 2015]; PNG1 [Suzuki 2015]

Protein in Terriglobus roseus: studied in [Wang 2014]
Substrates and products in Terriglobus roseus: dabcyl-Gly-Glu-Asn-(GlcNAcbeta(1->2)Manalpha(1->3)[GlcNAcbeta(1->2)Manalpha(1->6)]Manbeta(1->4)GlcNAcbeta(1->4)GlcNAcbeta)-Arg + H2O -> GlcNAcbeta(1->2)Manalpha(1->3)[GlcNAcbeta(1->2)Manalpha(1->6)]Manbeta(1->4)GlcNAcbeta(1->4)GlcNAc + dabcyl-Gly-Glu-Asn-Arg [Wang 2014]; heat-denatured RNase B and lactoferrin are almost completely deglycosylated by PNGaseH+, profiles of N-glycan products released from the substrates, similar to PNGase F, overview. The acidic enzyme, termed PNGase H+, shows an extremely low pH optimum with a broad substrate specificity. The recombinant PNGase H+ can liberate high mannose-, hybrid- and complex-type N-glycans including core alpha1,3-fucosylated oligosaccharides from both glycoproteins and glycopeptides. PNGase H+ exhibits a better release efficiency over N-glycans without core alpha1,3-fucose compared with PNGase A [Wang 2014]
Metals and ions in Terriglobus roseus: no metal ion requirements [Wang 2014]
Inhibitors (-) in Terriglobus roseus: 2-mercaptoethanol (20% inhibition at 100 mM) [Wang 2014]; Triton X100 (40% inhibition at 1%) [Wang 2014]; Urea (80% inhibition at 2 M) [Wang 2014]
Post-translational modification in Terriglobus roseus: no glycoprotein [Wang 2014]
Subunits in Terriglobus roseus: x * 70000, recombinant enzyme, SDS-PAGE, x 61500, about, sequence calculation [Wang 2014]
Molecular weight in Terriglobus roseus: 70000 Da (x * 70000, recombinant enzyme, SDS-PAGE, x 61500, about, sequence calculation) [Wang 2014]
pH optimum in Terriglobus roseus: 2.6 [Wang 2014]
pH range in Terriglobus roseus: 2-3.5 (remarkable loss of activity above pH 3.5, narrow pH range, profile overview) [Wang 2014]
Temperature optimum in Terriglobus roseus: 37 °C (assay at) [Wang 2014]
Stability in Terriglobus roseus: the recombinantly expressed enzyme is rapidly degraded after Escherichia coli cell lysis in Tris/HCl buffer which is commonly used in cell disruption procedures, although a protease inhibitor is added [Wang 2014]
Cloning in Terriglobus roseus: DNA and amino acid sequence determination and analysis, recombinant expression of the His-tagged enzyme in Escherichia coli strain BL21(DE3) [Wang 2014]
Purification in Terriglobus roseus: recombinant His-tagged enzyme from Escherichia coli strain BL21(DE3) by nickel affinit chromatography [Wang 2014]
Application in Terriglobus roseus: analysis (the facile expression, non-glycosylated nature, unusual pH optimum and broad substrate specificity of the enzyme makes recombinant PNGase H+ a versatile tool in N-glycan analysis) [Wang 2014]
Names used in Terriglobus roseus: N-glycanase [Wang 2014]; peptide N-glycosidase [Wang 2014]; peptide-N4-(N-acetyl-beta-glucosaminyl) asparagine amidase [Wang 2014]; PNGase H+ [Wang 2014]

Protein in Drosophila melanogaster: studied in [Funakoshi 2010]; Pngl (Q7KRR5) [Suzuki 2015]
Substrates and products in Drosophila melanogaster: the Drosophila ortholog of PNGase (PngI) does not possess deglycosylation activity but retains carbohydrate-binding activity. The transglutaminase domain of Pngl participates in some type of catalytic activity even though the protein does not have the conventional deglycosylation activity [Funakoshi 2010]
Function in Drosophila melanogaster: malfunction (homozygous deletion mutants show developmental defect) [Funakoshi 2010]; physiological function (the enzyme plays a critical role during larval development and metamorphosis) [Funakoshi 2010]; malfunction (phenotypes/pathological conditions caused by mutations in gene orthologues of cytoplasmic PNGase are global developmental delay, movement disorder, and hypotonia) [Suzuki 2015]
Localisation in Drosophila melanogaster: cytosol [Funakoshi 2010]; cytoplasm [Suzuki 2015]
Source tissue in Drosophila melanogaster: larva [Funakoshi 2010]
Subunits in Drosophila melanogaster: x * 74000, SDS-PAGE [Funakoshi 2010]
Molecular weight in Drosophila melanogaster: 74000 Da (x * 74000, SDS-PAGE) [Funakoshi 2010]
Cloning in Drosophila melanogaster: expressed in Sf21 insect cells [Funakoshi 2010]; gene PNG1, sequence comparisons and phylogenetic analysis [Suzuki 2015]
Names used in Drosophila melanogaster: peptide:N-glycanase [Funakoshi 2010, Suzuki 2015]; PNGase [Funakoshi 2010, Suzuki 2015]; Pngl [Funakoshi 2010]; Ngly1 [Suzuki 2015]; PNG1 [Suzuki 2015]

Protein in Rattus norvegicus: studied in [Makino 1968, Weng 1997]; Ngly1 (Q5XI55) [Fahrenkrug 2009]
Natural substrates and products in Rattus norvegicus: melanopsin + H2O -> ? [Fahrenkrug 2009]
Substrates and products in Rattus norvegicus: beta-aspartylglycosylamine + H2O -> aspartic acid + NH3 + N-acetylglucosamine (1-L-beta-aspartamido-2-acetamido-1,2-dideoxy-beta-D-glucose) [Makino 1968]
Inhibitors (-) in Rattus norvegicus: Co2+ (28% remaining activity by 2 mM) [Weng 1997]; EDTA (23% inhibition by 5 mM, 13% inhibition by 10 mM) [Weng 1997]; Mn2+ (33% remaining activity by 2 mM) [Weng 1997]; Zn2+ (51% remaining activity by 2 mM) [Weng 1997]
Localisation in Rattus norvegicus: endoplasmic reticulum (membrane, catalytic site in luminal orientation) [Weng 1997]
Source tissue in Rattus norvegicus: kidney [Makino 1968]; liver [Makino 1968, Weng 1997]; serum (mammalia) [Makino 1968]; spleen [Makino 1968]; PC-12 cell [Fahrenkrug 2009]
pH range in Rattus norvegicus: 5.5-7 [Weng 1997]
Temperature optimum in Rattus norvegicus: 37 °C [Weng 1997]
Names used in Rattus norvegicus: PNGase F [Fahrenkrug 2009]

Protein in Neurospora crassa: studied in [Maerz 2010]; Ncpng1 (D1MY48) [Suzuki 2015]
Metals and ions in Neurospora crassa: Zn2+ (dependent on) [Suzuki 2015]
Function in Neurospora crassa: malfunction (PNG1 deletion results in strong polarity defects) [Maerz 2010]; physiological function (the peptide:N-glycanase ortholog PNG1 is essential for cell polarity despite its lack of enzymatic activity, PNG1 is involved in cell wall integrity) [Maerz 2010]; malfunction (phenotypes/pathological conditions caused by mutations in gene orthologues of cytoplasmic PNGase are temperature-sensitive growth with strong polarity defects) [Suzuki 2015]
Variants in Neurospora crassa: A208C (inactive) [Maerz 2010]; A208C/Y235H (inactive) [Maerz 2010]; Y235H (inactive) [Maerz 2010]
Cloning in Neurospora crassa: expressed in Escherichia coli BL21 cells [Maerz 2010]; gene Ncpng1, sequence comparisons and phylogenetic analysis [Suzuki 2015]
Names used in Neurospora crassa: peptide:N-glycanase [Maerz 2010, Suzuki 2015]; PNG1 (wild type PNG1 has substitutions in essential catalytic amino acids, and its deglycosylation activity is lost) [Maerz 2010]; PNGase [Maerz 2010, Suzuki 2015]; Ncpng1 [Suzuki 2015]; Ngly1 [Suzuki 2015]; peptide:N-glycanase homolog (UniProt) [Suzuki 2015]

Protein in Silene latifolia subsp. alba: white campion [Lhernould 1995]
Substrates and products in Silene latifolia subsp. alba: Gal2GlcNAc2Man3GlcNAc2-Asn-peptide + H2O -> ? [Lhernould 1995]; GlcNAc-Asn-peptide + H2O -> ? [Lhernould 1995]; glycopeptide + H2O -> ? [Lhernould 1995]; Man5GlcNAc2-Asn-peptide + H2O -> ? [Lhernould 1995]; ovalbumin glycopeptide + H2O -> aspartic acid + NH3 + N-acetylglucosamine (Glu-Glu-Lys-Tyr-Asn(oligosaccharide)-Leu-Thr-Ser-Val) [Lhernould 1995]; PHA glycopeptide + H2O -> ? [Lhernould 1995]; pineapple stem bromelain glycopeptide + H2O -> ? (Asn-Asn-(oligosaccharide)-Glu-Ser-Ser) [Lhernould 1995]; XylMan3FucGlcNAc2-Asn-peptide from horse raddish peroxidase + H2O -> ? [Lhernould 1995]
Inhibitors (-) in Silene latifolia subsp. alba: phosphate buffers (no significant activity) [Lhernould 1995]; SDS (complete inactivation by 0.05% SDS can be corrected by the addition of 1% Nonidet P-40) [Lhernould 1995]; Tris-HCl (no significant activity) [Lhernould 1995]
pH optimum in Silene latifolia subsp. alba: 4.5 [Lhernould 1995]
pH range in Silene latifolia subsp. alba: 3-6.5 [Lhernould 1995]
Temperature optimum in Silene latifolia subsp. alba: 37 °C [Lhernould 1995]
Oxidation stability in Silene latifolia subsp. alba: readily inactivated by SDS [Lhernould 1995]

Protein in Yarrowia lipolytica: studied in [Lee 2015]
Substrates and products in Yarrowia lipolytica: using glycopeptide substrates, PNGase Yl releases various types of N-glycans including high-mannose and complex-type glycans as well as glycans containing core-linked alpha(1,3)-fucose that are frequently found in plants and insects. In comparison with PNGase A, PNGase Yl is able to cleave with higher efficiency the glycans from some denatured glycoproteins. PNGase Yl shows the highest activity toward HRP glycopeptides attached with trimannosyl core glycans containing beta(1,2)-xylose and core-linked alpha, substrate specificity, overview(1,3)-fucose [Lee 2015]
Metals and ions in Yarrowia lipolytica: no metal ions are required for full activity [Lee 2015]
Inhibitors (-) in Yarrowia lipolytica: Cu2+ [Lee 2015]; Fe3+ [Lee 2015]; Mn2+ [Lee 2015]; Zn2+ [Lee 2015]
Function in Yarrowia lipolytica: evolution (phylogenetic analysis of acidic PNGases, yeast PNGases are diverse and distantly related from filamentous fungi PNGases in the phylogenetic tree) [Lee 2015]
pH optimum in Yarrowia lipolytica: 5 (recombinant enzyme) [Lee 2015]
pH range in Yarrowia lipolytica: 3-7.5 (activity range, profile overview) [Lee 2015]
Temperature optimum in Yarrowia lipolytica: 35 °C (recombinant enzyme) [Lee 2015]
Cloning in Yarrowia lipolytica: PNGase Yl, DNA and amino acid sequence determination and analysis, phylogenetic analysis, recombinant expression of His-tagged enzyme in Pichia pastoris strain GS115 [Lee 2015]
Purification in Yarrowia lipolytica: recombinant His-tagged enzyme PNGase Yl from Pichia pastoris strain GS115 by ultracentrifugatio, dialysis, and nickel affinity chromatography [Lee 2015]
Names used in Yarrowia lipolytica: acidic peptide:N-glycanase [Lee 2015]; PNGase A-like enzyme [Lee 2015]; PNGase Yl [Lee 2015]

Protein in Aspergillus tubingensis: fungus [Ftouhi-Paquin 1997]
Substrates and products in Aspergillus tubingensis: bovine fetuin glycopeptide + H2O -> ? [Ftouhi-Paquin 1997]; dEDANSylated hen ovomucoid glycopeptide + H2O -> ? [Ftouhi-Paquin 1997]; pineapple stem bromelain glycopeptide + H2O -> ? (Asn-Asn-(oligosaccharide)-Glu-Ser-Ser) [Ftouhi-Paquin 1997]; porcine fibrinogen + H2O -> ? [Ftouhi-Paquin 1997]
Specific activity in Aspergillus tubingensis: 0.0538 µmol/min/mg (di-dansyl fetuin glycopeptide) [Ftouhi-Paquin 1997]
Localisation in Aspergillus tubingensis: extracellular (secretory enzyme) [Ftouhi-Paquin 1997]
Post-translational modification in Aspergillus tubingensis: glycoprotein (59335 primary translation product + 9 to 11 posttranscriptional added high mannose chains, average Man5GlcNAc2) [Ftouhi-Paquin 1997]
Subunits in Aspergillus tubingensis: dimer (537 amino acids, 59335 Da-translation product, about 70000 Da after processing, dissociation in SDS leads to heterodimer, cleaving between Thr 335 and Thr 336) [Ftouhi-Paquin 1997]
Molecular weight in Aspergillus tubingensis: 43000 Da (gel filtration) [Ftouhi-Paquin 1997]
pH optimum in Aspergillus tubingensis: 5 [Ftouhi-Paquin 1997]
pH range in Aspergillus tubingensis: 3-8.6 (80% of the maximum activity at pH 3.3, 65% of the maximum activity at pH 8.6) [Ftouhi-Paquin 1997]
Temperature range in Aspergillus tubingensis: 37-62 °C [Ftouhi-Paquin 1997]
Thermal stability in Aspergillus tubingensis: 62 °C (incubation for 8 h retains 65% of the original activity) [Ftouhi-Paquin 1997]

Protein in Oryza sativa: rice [Chang 2000]
Substrates and products in Oryza sativa: pineapple stem bromelain glycopeptide + H2O -> ? (Asn-Asn-(oligosaccharide)-Glu-Ser-Ser) [Chang 2000]
Metals and ions in Oryza sativa: Mg2+ (activity stimulating) [Chang 2000]; Mn2+ (partial activity stimulation) [Chang 2000]
Inhibitors (-) in Oryza sativa: Cu2+ (partial inhibition) [Chang 2000]; K+ (significant inactivation by 100 mM) [Chang 2000]; Na+ (significant inactivation by 100 mM) [Chang 2000]
Localisation in Oryza sativa: cell wall [Chang 2000]
Source tissue in Oryza sativa: coleoptile [Chang 2000]
Molecular weight in Oryza sativa: 80000 Da (gel filtration) [Chang 2000]
pH range in Oryza sativa: 3-5.5 [Chang 2000]
Temperature optimum in Oryza sativa: 20 °C [Chang 2000]
Temperature range in Oryza sativa: 15-25 °C (remaining activity 50% at 5°C and 60% at 37°C) [Chang 2000]

Protein in Canavalia ensiformis: jackbean [Sugiyama 1983, Tomiya 1987, Plummer Jr. 1987, Sheldon 1998]
Natural substrates and products in Canavalia ensiformis: concanavalin A-precursor + H2O -> ? (deglycosylation leads to conversion into an active lectin) [Sheldon 1998]
Substrates and products in Canavalia ensiformis: acetylcholine receptor + H2O -> ? [Tomiya 1987]; human IgG + H2O -> ? [Tomiya 1987]; laccase + H2O -> ? [Tomiya 1987]; alpha-dansyl derivative fetuin pentaglycopeptide + H2O -> ? [Plummer Jr. 1987]
Source tissue in Canavalia ensiformis: fruit [Sugiyama 1983, Plummer Jr. 1987]
Molecular weight in Canavalia ensiformis: 69000 Da (gel filtration, native enzyme) [Sheldon 1998]
pH optimum in Canavalia ensiformis: 6.5 [Sugiyama 1983, Plummer Jr. 1987]; 5 [Sheldon 1998]
Storage in Canavalia ensiformis: active fractions stored at -70°C [Sheldon 1998]

Protein in Prunus dulcis: P81898 [Uemura 2018]
Substrates and products in Prunus dulcis: development of an assay system for acidic peptide:N-glycanase (aPNGase) activity in crude plant extract using fluorescence-labeled N-glycopeptides as a substrates, overview [Uemura 2018]
Function in Prunus dulcis: evolution (PNGases are classified into two types based on their optimum pH: neutral or cytosolic PNGase (cPNGase) and acidic PNGase (aPNGase). cPNGase is found ubiquitously in eukaryotic cells, while aPNGase is found mainly in plants) [Uemura 2018]; metabolism (acidic peptide:N-glycanase (aPNGase) plays a pivotal role in plant glycoprotein turnover) [Uemura 2018]; physiological function (the enzyme hydrolyzes the beta-aspartyl-glycosylamine bond of N-linked glycopeptides, and is involved in the degradation of misfolded or function-lost glycoproteins. cPNGase is believed to be involved in the protein quality control system, while aPNGase is involved in the release of N-glycan units from various glycopeptides produced in the degradation process of function-lost or aged glycoproteins) [Uemura 2018]
Source tissue in Prunus dulcis: seed [Uemura 2018]
Cloning in Prunus dulcis: recombinant expression in an Arabidopsis thaliana aPNGase-knockout line [Uemura 2018]
Names used in Prunus dulcis: aPNGase [Uemura 2018]; peptide:N-glycanase [Uemura 2018]; PNGase-A [Uemura 2018]

References:
[Makino 1968] Makino, M.; Kojima, T.; Ohgushi, T.; Yamashina, I. Studies on enzymes acting on glycopeptides (1968), J. Biochem., 63, 186-192.
[Sugiyama 1983] Sugiyama, K.; Ishihara, H.; Tejima, S.; Takahashi, N. Demonstration of a new glycopeptidase, from jack-bean meal, acting on aspartylglucosylamine linkages (1983), Biochem. Biophys. Res. Commun., 112, 155-160.
[Tomiya 1987] Tomiya, N.; Kurono, M.; Ishihara, H.; Tejima, S.; Endo, S.; Arata, Y.; Takahashi, N. Structural analysis of N-linked oligosaccharides by a combination of glycopeptidase, exoglycosidases, and high-performance liquid chromatography (1987), Anal. Biochem., 163, 489-499.
[Plummer Jr. 1987] Plummer Jr., T.H.; Phelan, A.W.; Tarentino, A.L. Detection and quantification of peptide-N4-(N-acetyl-beta-glucosaminyl)asparagine amidases (1987), Eur. J. Biochem., 163, 167-173.
[Suzuki 1994a] Suzuki, T.; Seko, A.; Kitajima, K.; Inoue, Y.; Inoue, S. Purification and enzymatic properties of peptide:N-glycanase from C3H mouse-derived L-929 fibroblast cells (1994), J. Biol. Chem., 269, 17611-17618.
[Suzuki 1994b] Suzuki, T.; Kitajima, K.; Inoue, S.; Inoue, Y. Does an animal peptide N:glycanase have the dual role as an enzyme and a carbohydrate binding protein? (1994), Glycoconj. J., 11, 469-476.
[Lhernould 1995] Lhernould, S.; Karamanos, Y.; Lerouge, P.; Morvan, H. Characterization of the peptide-N4-(N-acetylglucosaminyl)asparagine amidase (PNGase Se) from Silene alba cells (1995), Glycoconj. J., 12, 94-98.
[Weng 1997] Weng, S.; Spiro, R.G. Demonstration of a peptide:N-glycanase in the endoplasmatic reticulum of rat liver (1997), Biochem. J., 322, 655-661.
[Ftouhi-Paquin 1997] Ftouhi-Paquin, N.; Hauer, C.R.; Stack, R.F.; Tarentino, A.L.; Plummer Jr., T.H. Molecular cloning, primary structur, and properties of a new glycoamidase from the fungus Aspergillus tubigensis (1997), J. Biol. Chem., 272, 22960-22965.
[Sheldon 1998] Sheldon, P.S.; Keen, J.N.; Bowles, D.J. Purification and characterization of N-glycanase, a concanavalin A binding protein from jackbean (Canavalia ensiformis) (1998), Biochem. J., 330, 13-20.
[Seko 1999] Seko, A.; Kitajima, K.; Iwamatsu, T.; Inoue, Y.; Inoue, S. Identification of two dicrete peptide:N-glycanases in Oryzias latipes during embryogenesis (1999), Glycobiology, 9, 887-895.
[Chang 2000] Chang, T.; Meng-Chiang, K.; Inoue, S.; Inoue, Y. Developmentally regulated expression of a peptide:N-glycanase during germination of rice seeds (Oryza sativa) and its purification and characterization (2000), J. Biol. Chem., 275, 129-134.
[Xin 2008] Xin, F.; Wang, S.; Song, L.; Liang, Q.; Qi, Q. Molecular identification and characterization of peptide: N-glycanase from Schizosaccharomyces pombe (2008), Biochem. Biophys. Res. Commun., 368, 907-912.
[Diepold 2007] Diepold, A.; Li, G.; Lennarz, W.J.; Nuernberger, T.; Brunner, F. The Arabidopsis AtPNG1 gene encodes a peptide: N-glycanase (2007), Plant J., 52, 94-104.
[Suzuki 2007b] Suzuki, T. Cytoplasmic peptide:N-glycanase and catabolic pathway for free N-glycans in the cytosol (2007), Semin. Cell Dev. Biol., 18, 762-769.
[Fahrenkrug 2009] Fahrenkrug, J.; Falktoft, B.; Georg, B.; Rask, L. N-linked deglycosylated melanopsin retains its responsiveness to light (2009), Biochemistry, 48, 5142-5148.
[Maerz 2010] Maerz, S.; Funakoshi, Y.; Negishi, Y.; Suzuki, T.; Seiler, S. The Neurospora peptide:N-glycanase ortholog PNG1 is essential for cell polarity despite its lack of enzymatic activity (2010), J. Biol. Chem., 285, 2326-2332.
[Wang 2009] Wang, S.; Xin, F.; Liu, X.; Wang, Y.; An, Z.; Qi, Q.; Wang, P.G. N-terminal deletion of peptide:N-glycanase results in enhanced deglycosylation activity (2009), PLoS ONE, 4, e8335.
[Masahara-Negishi 2012] Masahara-Negishi, Y.; Hosomi, A.; Della Mea, M.; Serafini-Fracassini, D.; Suzuki, T. A plant peptide:N-glycanase orthologue facilitates glycoprotein ER-associated degradation in yeast (2012), Biochim. Biophys. Acta, 1810, 1457-1462.
[Funakoshi 2010] Funakoshi, Y.; Negishi, Y.; Gergen, J.P.; Seino, J.; Ishii, K.; Lennarz, W.J.; Matsuo, I.; Ito, Y.; Taniguchi, N.; Suzuki, T. Evidence for an essential deglycosylation-independent activity of PNGase in Drosophila melanogaster (2010), PLoS ONE, 5, e10545.
[Wang 2014] Wang, T.; Cai, Z.P.; Gu, X.Q.; Ma, H.Y.; Du, Y.M.; Huang, K.; Voglmeir, J.; Liu, L. Discovery and characterization of a novel extremely acidic bacterial N-glycanase with combined advantages of PNGase F and A (2014), Biosci. Rep., 34, e00149.
[Gosain 2012] Gosain, A.; Lohia, R.; Shrivastava, A.; Saran, S. Identification and characterization of peptide: N-glycanase from Dictyostelium discoideum (2012), BMC Biochem., 13, 9-20.
[Lee 2015] Lee, K.J.; Gil, J.Y.; Kim, S.Y.; Kwon, O.; Ko, K.; Kim, D.I.; Kim, D.K.; Kim, H.H.; Oh, D.B. Molecular characterization of acidic peptide:N-glycanase from the dimorphic yeast Yarrowia lipolytica (2015), J. Biochem., 157, 35-43.
[Uemura 2018] Uemura, R.; Ogura, M.; Matsumaru, C.; Akiyama, T.; Maeda, M.; Kimura, Y. Novel assay system for acidic peptide N-glycanase (aPNGase) activity in crude plant extract (2018), Biosci. Biotechnol. Biochem., 82, 1172-1175 .
[Suzuki 2015] Suzuki, T. The cytoplasmic peptide N-glycanase (Ngly1) - basic science encounters a human genetic disorder (2015), J. Biochem., 157, 23-34 .